EC 3.4.21.72: IgA-specific serine endopeptidase (BRENDA) (part 1 of 2)
Reaction: Cleavage of immunoglobulin A molecules at certain Pro-/- bonds in the hinge region. No small molecule substrates are known
Class: Hydrolases > Acting on peptide bonds (peptidases) > Serine endopeptidases
Synonyms: Proteinase, immunoglobulin A, IgA protease, IgA proteinase, IgA-specific proteinase, Immunoglobulin A protease, Immunoglobulin A proteinase, IgA1 protease, immunoglobulin A1 protease, IgA1-specific protease, Iga, type 2 IgA1 protease, serine-type immunoglobulin A1 protease, serine-type IgA1 protease, NMB IgA1 protease, IgAP, IgaA1, IgaA2, IgaB2, IgA1P, IgA1pr, IgA1?P, ST-11 IgA protease, IgA protease A1, IgA protease B2, IgA1-protease

Bachovchin, W.W.; Plaut, A.G.; Flentke, G.R.; Lynch, M.; Kettner, C.A. Inhibition of IgA1 proteinases from Neisseria gonorrhoeae and Hemophilus influenzae by peptide prolyl boronic acids (1990), J. Biol. Chem., 265, 3738-3743.
Organisms: Haemophilus influenzae, Neisseria gonorrhoeae
Substrates and products: Immunoglobulin A + H2O -> immunoglobulin Fabalpha + immunoglobulin Fc (human myeloma immunoglobulin) [Haemophilus influenzae, Neisseria gonorrhoeae]
Inhibitors (-): Peptide prolyl boronic acids [Haemophilus influenzae, Neisseria gonorrhoeae]

Plaut, A.G. The IgA1 proteases of pathogenic bacteria (1983), Annu. Rev. Microbiol., 37, 603-622.
Organisms: Haemophilus influenzae, Neisseria gonorrhoeae, Neisseria meningitidis, Streptococcus sanguinis
Natural substrates and products: immunoglobulin A + H2O -> ? (IgA 1 proteases are a family of bacterial enzymes specifically cleaving human IgA, the immunoglobulin for antibody defense of mucosal surfaces) [Haemophilus influenzae, Neisseria gonorrhoeae, Neisseria meningitidis, Streptococcus sanguinis]
Substrates and products: Immunoglobulin A + H2O -> immunoglobulin Fabalpha + immunoglobulin Fc (all bacterial IgA1 proteases cleave the heavy chain of IgA1, both serum and secretory IgA2 proteins are IgA1 protease-resistant) [Haemophilus influenzae, Neisseria gonorrhoeae, Neisseria meningitidis, Streptococcus sanguinis]; Immunoglobulin A + H2O -> immunoglobulin Fabalpha + immunoglobulin Fc (Streptococcus sanguis, Streptococcus pneumoniae and Neisseria gonorrhoeae all release IgA1 proteases each cleaving a single peptide bond, Neisseria meningitidis and Haemophilus influenzae release multiple enzyme types differing in the specific peptide bonds hydrolyzed, e.g. random clinical isolates of Neisseria meningitidis release either type 1 and type 2 protease, type 1 cleaving peptide 237-238 and type 2 cleaving 235-236 in the IgA hinge) [Haemophilus influenzae, Neisseria gonorrhoeae, Neisseria meningitidis, Streptococcus sanguinis]; Immunoglobulin A + H2O -> immunoglobulin Fabalpha + immunoglobulin Fc (Haemophilus influenzae type 1 enzyme cleaves Pro231-Ser232, type 2 enzyme cleaves Pro235-Thr236, type 3 enzyme cleaves peptide bond 237-238) [Haemophilus influenzae]; Immunoglobulin A + H2O -> immunoglobulin Fabalpha + immunoglobulin Fc (peptide analogs of human IgA as protease substrates) [Haemophilus influenzae, Neisseria gonorrhoeae, Neisseria meningitidis, Streptococcus sanguinis]; Immunoglobulin A + H2O -> immunoglobulin Fabalpha + immunoglobulin Fc (Neisseria gonorrhoeae cleaves peptide bond 235-236) [Neisseria gonorrhoeae]
Inhibitors (-): IgA (secreted colostral IgA) [Neisseria gonorrhoeae, Neisseria meningitidis, Streptococcus sanguinis]; Normal human serum [Neisseria gonorrhoeae, Neisseria meningitidis]
Localisation: extracellular [Haemophilus influenzae, Neisseria gonorrhoeae, Neisseria meningitidis, Streptococcus sanguinis]
Source tissue: culture medium [Haemophilus influenzae, Neisseria gonorrhoeae, Neisseria meningitidis, Streptococcus sanguinis]
Cloning: Haemophilus influenzae gene [Haemophilus influenzae, Neisseria gonorrhoeae]; Neisseria gonorrhoeae gene in Escherichia coli [Haemophilus influenzae, Neisseria gonorrhoeae]

Plaut, A.G.; Bachovchin, W.W. IgA-specific prolyl endopeptidases: serine type (1994), Methods Enzymol., 244, 137-151.
Organisms: Haemophilus influenzae, Neisseria gonorrhoeae, Neisseria meningitidis, Streptococcus pneumoniae, Ureaplasma urealyticum
Natural substrates and products: immunoglobulin A + H2O -> ? (IgA hydrolysis may allow the microbes to circumvent immunity, or possibly even recruit antibodies or their fragments as a step in the infectious process) [Haemophilus influenzae, Neisseria gonorrhoeae, Neisseria meningitidis, Streptococcus pneumoniae, Ureaplasma urealyticum]
Substrates and products: Immunoglobulin A + H2O -> immunoglobulin Fabalpha + immunoglobulin Fc [Neisseria gonorrhoeae, Neisseria meningitidis, Streptococcus pneumoniae, Ureaplasma urealyticum]; Immunoglobulin A + H2O -> immunoglobulin Fabalpha + immunoglobulin Fc (Haemophilus influenzae enzyme has at least 2 cleavage types. Serogroups, type 1 in serotypes a, b, d, f. Type 2 in c and e) [Haemophilus influenzae]
Inhibitors (-): 3,4-dichloroisocoumarin [Ureaplasma urealyticum]; diisopropyl fluorophosphate [Haemophilus influenzae, Neisseria gonorrhoeae, Ureaplasma urealyticum]; Peptide prolyl boronic acids [Haemophilus influenzae, Neisseria gonorrhoeae]
Localisation: extracellular [Haemophilus influenzae, Neisseria gonorrhoeae, Neisseria meningitidis, Streptococcus pneumoniae, Ureaplasma urealyticum]
Source tissue: culture medium [Haemophilus influenzae, Neisseria gonorrhoeae, Neisseria meningitidis, Streptococcus pneumoniae, Ureaplasma urealyticum]
Storage: 4°C, slow loss of activity [Haemophilus influenzae, Neisseria gonorrhoeae, Neisseria meningitidis, Streptococcus pneumoniae, Ureaplasma urealyticum]; Frozen enzyme is stable for at least 1 year [Haemophilus influenzae, Neisseria gonorrhoeae, Neisseria meningitidis, Streptococcus pneumoniae, Ureaplasma urealyticum]

Grundy, F.J.; Plaut, A.; Wright, A. Haemophilus influenzae immunoglobulin A1 protease genes: cloning by plasmid integration-excision, comparative analyses, and localization of secretion determinants (1987), J. Bacteriol., 169, 4442-4450.
Organisms: Haemophilus influenzae
Substrates and products: Immunoglobulin A + H2O -> immunoglobulin Fabalpha + immunoglobulin Fc
Cloning: Haemophilus influenzae gene cloned in Escherichia coli

Pohlner, J.; Halter, R.; Beyreuther, K.; Meyer, T.F. Gene structure and extracellular secretion of Neisseria gonorrhoeae IgA protease (1987), Nature, 325, 458-462.
Organisms: Neisseria gonorrhoeae
Substrates and products: Immunoglobulin A + H2O -> immunoglobulin Fabalpha + immunoglobulin Fc (specific for human immunoglobulin IgA1)
Localisation: extracellular
Molecular weight: 106000 Da (Neisseria gonorrhoeae, gel filtration, calculation from gene structure)

Klauser, T.; Krไmer, J.; Otzelberger, K.; Pohlner, J.; Meyer, T.F. Characterization of the Neisseria Iga beta-core. The essential unit for outer membrane targeting and extracellular protein secretion (1993), J. Mol. Biol., 234, 579-593.
Organisms: Haemophilus influenzae, Neisseria gonorrhoeae, Neisseria meningitidis
Substrates and products: Immunoglobulin A + H2O -> immunoglobulin Fabalpha + immunoglobulin Fc [Haemophilus influenzae, Neisseria gonorrhoeae, Neisseria meningitidis]
Molecular weight: characterization of the Neisseria IgAbeta-core, the essential unit for outer membrane targeting and extracellular protein secretion [Haemophilus influenzae, Neisseria gonorrhoeae]

Bleeg, H.S.; Reinholdt, J.; Kilian, M. Bacterial immunoglobulin A proteases monitored by continuous spectrophotometry (1985), FEBS Lett., 188, 357-362.
Organisms: Haemophilus influenzae, Haemophilus influenzae HK 393
Protein: HK 393 [Haemophilus influenzae, Haemophilus influenzae HK 393]
Substrates and products: IgA + H2O -> ? [Haemophilus influenzae, Haemophilus influenzae HK 393]; Immunoglobulin A + H2O -> immunoglobulin Fabalpha + immunoglobulin Fc [Haemophilus influenzae, Haemophilus influenzae HK 393]
Inhibitors (-): 1,1'-Hexamethylenebis(5-[4-chlorophenyl]biguanide) [Haemophilus influenzae]; Al3+ [Haemophilus influenzae]; Bathocuproine disulfonate [Haemophilus influenzae]; cetyltrimethylammonium bromide [Haemophilus influenzae]; Chlorhexidine [Haemophilus influenzae]; Cu2+ [Haemophilus influenzae]; Protamine sulfate [Haemophilus influenzae]; SDS [Haemophilus influenzae]; Zn2+ [Haemophilus influenzae]
KM: 0.0008 mM for IgA [Haemophilus influenzae]
Localisation: extracellular [Haemophilus influenzae]
Molecular weight: 80000 Da (and 105000, Haemophilus influenzae, HPLC gel filtration) [Haemophilus influenzae]; 105000 Da (and 80000, Haemophilus influenzae, gel filtration) [Haemophilus influenzae]

Lindler, L.E.; Stutzenberger, F.J. Nephelometric assay for the immunoglobulin A1-protease produced by the oral bacterium Streptococcus sanguis (1982), Arch. Oral Biol., 27, 853-859.
Organisms: Streptococcus sanguinis
Substrates and products: IgA + H2O -> ?
KM: 0.056 mM for IgA
Specific activity: rapid nephelometric assay
pH optimum: 7
Temperature optimum: 37-40 °C
Thermal stability: 55 °C (complete loss of activity)

Mortensen, S.B.; Kilian, M. Purification and characterization of an immunoglobulin A1 protease from Bacteroides melaninogenicus (1984), Infect. Immun., 45, 550-557.
Organisms: Prevotella melaninogenica
Natural substrates and products: immunoglobulin A + H2O -> ?
Substrates and products: IgA + H2O -> ?; Immunoglobulin A + H2O -> immunoglobulin Fabalpha + immunoglobulin Fc (cleaves a Pro-Ser bond in the hinge region of the alpha1 chain between residues 223 and 224); Immunoglobulin A + H2O -> immunoglobulin Fabalpha + immunoglobulin Fc (specific for human immunoglobulin IgA1)
Activators (+): active only under reducing conditions
Inhibitors (-): Traditional protease inhibitors
KM: 0.0034 mM for IgA
Molecular weight: 62000 Da (Bacteroides melaninogenicus)
pH optimum: pI: 5.0; 5

Hauck, C.R.; Meyer, T.F. The lysosomal/phagosomal membrane protein h-lamp-1 is a target of the IgA1 protease of Neisseria gonorrhoeae (1997), FEBS Lett., 405, 86-90.
Organisms: Neisseria gonorrhoeae, Neisseria gonorrhoeae MS11-N139, no activity in Neisseria gonorrhoeae, no activity in Neisseria gonorrhoeae MS11
Substrates and products: human lamp-1 + H2O -> ? (substrate from chang human conjunctiva cells ATCC CCL20.2, human bladder carcinoma cells RT112, JOSK-M cells, DSM ACC30, myelomonocytic cell line, HL60 cells, DSM ACC3, myelocytic cell line) [Neisseria gonorrhoeae, Neisseria gonorrhoeae MS11-N139]; immunoglobulin A + H2O -> ? [Neisseria gonorrhoeae, Neisseria gonorrhoeae MS11-N139]
pH optimum: 5.5 [Neisseria gonorrhoeae]
pH range: 4.5-7.5 [Neisseria gonorrhoeae]
Application: medicine (causing agent of gonorrhoea) [Neisseria gonorrhoeae]
Names used: IgA1 protease [Neisseria gonorrhoeae]

Parsons, H.K.; Vitovski, S.; Sayers, J.R. Immunoglobulin A1 proteases: a structure-function update (2004), Biochem. Soc. Trans., 32, 1130-1132.
Organisms: Haemophilus influenzae, Neisseria gonorrhoeae, Neisseria meningitidis
Natural substrates and products: IgA1 + H2O -> ? [Haemophilus influenzae, Neisseria gonorrhoeae, Neisseria meningitidis]
pI: the alpha-protein domain has a pI-value of higher than 10 [Haemophilus influenzae]
Names used: IgA1 protease [Haemophilus influenzae, Neisseria gonorrhoeae, Neisseria meningitidis]; immunoglobulin A1 protease [Haemophilus influenzae, Neisseria gonorrhoeae, Neisseria meningitidis]

McGillivary, G.; Smoot, L.M.; Actis, L.A. Characterization of the IgA1 protease from the Brazilian purpuric fever strain F3031 of Haemophilus influenzae biogroup aegyptius (2005), FEMS Microbiol. Lett., 250, 229-236.
Organisms: Haemophilus influenzae
Protein: iga1 (Q93T34) (biogroup aegyptius, strain F3031)
Natural substrates and products: IgA1 + H2O -> ?
Substrates and products: IgA1 + H2O -> ? (37°C)
Names used: IgA1 protease

Senior, B.W.; Woof, J.M. Effect of mutations in the human immunoglobulin A1 (IgA1) hinge on its susceptibility to cleavage by diverse bacterial IgA1 proteases (2005), Infect. Immun., 73, 1515-1522.
Organisms: Haemophilus influenzae, Neisseria gonorrhoeae, Neisseria meningitidis, Streptococcus mitis, Streptococcus mitis SK564, Streptococcus mitis SK597, Streptococcus mitis SK599, Streptococcus oralis, Streptococcus oralis SK10, Streptococcus pneumoniae, Streptococcus pneumoniae SK690, Streptococcus sanguinis, Streptococcus sanguinis SK1, Streptococcus sanguinis SK4, Streptococcus sanguinis SK49
Protein: H15 type 2; H23 type 1 [Haemophilus influenzae]; 5489 type 2; 6092 type 1 [Neisseria gonorrhoeae]; iga (Q9K0B4) (HF13 type 2; iga (Q9K0B4): 3564 type 1) [Neisseria meningitidis]; SK564; SK597; SK599 [Streptococcus mitis]; SK564 [Streptococcus mitis SK564]; SK597 [Streptococcus mitis SK597]; SK599 [Streptococcus mitis SK599]; SK10 [Streptococcus oralis, Streptococcus oralis SK10]; SK690 [Streptococcus pneumoniae, Streptococcus pneumoniae SK690]; SK1; SK4; SK49 [Streptococcus sanguinis]; SK1 [Streptococcus sanguinis SK1]; SK4 [Streptococcus sanguinis SK4]; SK49 [Streptococcus sanguinis SK49]
Natural substrates and products: IgA1 + H2O -> ? [Haemophilus influenzae, Neisseria gonorrhoeae, Neisseria meningitidis, Streptococcus pneumoniae, Streptococcus sanguinis, Streptococcus mitis, Streptococcus oralis, Streptococcus mitis SK599, Streptococcus mitis SK597, Streptococcus oralis SK10, Streptococcus sanguinis SK4, Streptococcus pneumoniae SK690, Streptococcus sanguinis SK1, Streptococcus sanguinis SK49, Streptococcus mitis SK564]
Substrates and products: IgA1 + H2O -> ? (pH 7.2, 37°C) [Haemophilus influenzae, Neisseria gonorrhoeae, Neisseria meningitidis, Streptococcus pneumoniae, Streptococcus sanguinis, Streptococcus mitis, Streptococcus oralis, Streptococcus mitis SK599, Streptococcus mitis SK597, Streptococcus oralis SK10, Streptococcus sanguinis SK4, Streptococcus pneumoniae SK690, Streptococcus sanguinis SK1, Streptococcus sanguinis SK49, Streptococcus mitis SK564]; IgA2-IgA1 half hinge + H2O -> ? (a hybrid comprised of human IgA2 bearing half of the human IgA1 hinge region, pH 7.2, 37°C, 21% of the substrate is cleaved after 24 h incubation) [Neisseria meningitidis]; IgA2-IgA1 half hinge + H2O -> ? (a hybrid comprised of human IgA2 bearing half of the human IgA1 hinge region, pH 7.2, 37°C, 24% of the substrate is cleaved after 24 h incubation) [Haemophilus influenzae]; IgA2-IgA1 half hinge + H2O -> ? (a hybrid comprised of human IgA2 bearing half of the human IgA1 hinge region, pH 7.2, 37°C, 25% of the substrate is cleaved after 24 h incubation) [Streptococcus pneumoniae, Streptococcus pneumoniae SK690]; IgA2-IgA1 half hinge + H2O -> ? (a hybrid comprised of human IgA2 bearing half of the human IgA1 hinge region, pH 7.2, 37°C, 27% of the substrate is cleaved after 24 h incubation) [Haemophilus influenzae]; IgA2-IgA1 half hinge + H2O -> ? (a hybrid comprised of human IgA2 bearing half of the human IgA1 hinge region, pH 7.2, 37°C, 30% of the substrate is cleaved after 24 h incubation) [Streptococcus sanguinis, Streptococcus sanguinis SK4, Streptococcus sanguinis SK1, Streptococcus sanguinis SK49]; IgA2-IgA1 half hinge + H2O -> ? (a hybrid comprised of human IgA2 bearing half of the human IgA1 hinge region, pH 7.2, 37°C, 4% of the substrate is cleaved after 24 h incubation) [Streptococcus sanguinis]; IgA2-IgA1 half hinge + H2O -> ? (a hybrid comprised of human IgA2 bearing half of the human IgA1 hinge region, pH 7.2, 37°C, 40% of the substrate is cleaved after 24 h incubation) [Neisseria meningitidis]; IgA2-IgA1 half hinge + H2O -> ? (a hybrid comprised of human IgA2 bearing half of the human IgA1 hinge region, pH 7.2, 37°C, 50% of the substrate is cleaved after 24 h incubation) [Neisseria gonorrhoeae]; IgA2-IgA1 half hinge + H2O -> ? (a hybrid comprised of human IgA2 bearing half of the human IgA1 hinge region, pH 7.2, 37°C, 85% of the substrate is cleaved after 24 h incubation) [Neisseria gonorrhoeae]; no cleavage of IgA2-IgA1 half hinge, mutants hhS230P, hhS224P, hhS224/230P, hhP227S [Streptococcus sanguinis, Streptococcus mitis, Streptococcus oralis, Streptococcus mitis SK599, Streptococcus mitis SK597, Streptococcus oralis SK10, Streptococcus sanguinis SK4, Streptococcus sanguinis SK1, Streptococcus sanguinis SK49, Streptococcus mitis SK564]; no cleavage of mutant hhS230P [Streptococcus sanguinis, Streptococcus sanguinis SK4, Streptococcus sanguinis SK1, Streptococcus sanguinis SK49]; mutant hhP227S + H2O -> ? (pH 7.2, 37°C, 29% of the substrate is cleaved after 24 h incubation) [Streptococcus sanguinis]; mutant hhP227S + H2O -> ? (pH 7.2, 37°C, 34% of the substrate is cleaved after 24 h incubation) [Streptococcus pneumoniae, Streptococcus pneumoniae SK690]; mutant hhP227S + H2O -> ? (pH 7.2, 37°C, 36% of the substrate is cleaved after 24 h incubation) [Haemophilus influenzae]; mutant hhP227S + H2O -> ? (pH 7.2, 37°C, 4% of the substrate is cleaved after 24 h incubation) [Streptococcus sanguinis]; mutant hhP227S + H2O -> ? (pH 7.2, 37°C, 54% of the substrate is cleaved after 24 h incubation) [Haemophilus influenzae]; mutant hhP227S + H2O -> ? (pH 7.2, 37°C, 62% of the substrate is cleaved after 24 h incubation) [Neisseria gonorrhoeae]; mutant hhP227S + H2O -> ? (pH 7.2, 37°C, 71% of the substrate is cleaved after 24 h incubation) [Neisseria gonorrhoeae]; mutant hhP227S + H2O -> ? (pH 7.2, 37°C, 78% of the substrate is cleaved after 24 h incubation) [Neisseria meningitidis]; mutant hhP227S + H2O -> ? (pH 7.2, 37°C, 81% of the substrate is cleaved after 24 h incubation) [Neisseria meningitidis]
Substrates and products: mutant hhS224/230P + H2O -> ? (pH 7.2, 37°C, 17% of the substrate is cleaved after 24 h incubation) [Haemophilus influenzae]; mutant hhS224/230P + H2O -> ? (pH 7.2, 37°C, 19% of the substrate is cleaved after 24 h incubation) [Neisseria gonorrhoeae]; mutant hhS224/230P + H2O -> ? (pH 7.2, 37°C, 22% of the substrate is cleaved after 24 h incubation) [Neisseria gonorrhoeae]; mutant hhS224/230P + H2O -> ? (pH 7.2, 37°C, 25% of the substrate is cleaved after 24 h incubation) [Streptococcus sanguinis]; mutant hhS224/230P + H2O -> ? (pH 7.2, 37°C, 29% of the substrate is cleaved after 24 h incubation) [Streptococcus pneumoniae, Streptococcus pneumoniae SK690]; mutant hhS224/230P + H2O -> ? (pH 7.2, 37°C, 31% of the substrate is cleaved after 24 h incubation) [Streptococcus sanguinis]; mutant hhS224/230P + H2O -> ? (pH 7.2, 37°C, 35% of the substrate is cleaved after 24 h incubation) [Haemophilus influenzae]; mutant hhS224/230P + H2O -> ? (pH 7.2, 37°C, 4% of the substrate is cleaved after 24 h incubation) [Neisseria meningitidis]; mutant hhS224/230P + H2O -> ? (pH 7.2, 37°C, 7% of the substrate is cleaved after 24 h incubation) [Neisseria meningitidis]; mutant hhS224P + H2O -> ? (pH 7.2, 37°C, 19% of the substrate is cleaved after 24 h incubation) [Haemophilus influenzae]; mutant hhS224P + H2O -> ? (pH 7.2, 37°C, 20% of the substrate is cleaved after 24 h incubation) [Streptococcus sanguinis]; mutant hhS224P + H2O -> ? (pH 7.2, 37°C, 41% of the substrate is cleaved after 24 h incubation) [Neisseria gonorrhoeae]; mutant hhS224P + H2O -> ? (pH 7.2, 37°C, 49% of the substrate is cleaved after 24 h incubation) [Streptococcus sanguinis]; mutant hhS224P + H2O -> ? (pH 7.2, 37°C, 51% of the substrate is cleaved after 24 h incubation) [Neisseria gonorrhoeae]; mutant hhS224P + H2O -> ? (pH 7.2, 37°C, 58% of the substrate is cleaved after 24 h incubation) [Streptococcus pneumoniae]; mutant hhS224P + H2O -> ? (pH 7.2, 37°C, 67% of the substrate is cleaved after 24 h incubation) [Haemophilus influenzae]; mutant hhS224P + H2O -> ? (pH 7.2, 37°C, 70% of the substrate is cleaved after 24 h incubation) [Neisseria meningitidis]; mutant hhS224P + H2O -> ? (pH 7.2, 37°C, 74% of the substrate is cleaved after 24 h incubation) [Neisseria meningitidis]; mutant hhS230P + H2O -> ? (pH 7.2, 37°C, 13% of the substrate is cleaved after 24 h incubation) [Haemophilus influenzae, Streptococcus sanguinis]; mutant hhS230P + H2O -> ? (pH 7.2, 37°C, 14% of the substrate is cleaved after 24 h incubation) [Haemophilus influenzae]; mutant hhS230P + H2O -> ? (pH 7.2, 37°C, 27% of the substrate is cleaved after 24 h incubation) [Streptococcus pneumoniae]; mutant hhS230P + H2O -> ? (pH 7.2, 37°C, 28% of the substrate is cleaved after 24 h incubation) [Neisseria gonorrhoeae]; mutant hhS230P + H2O -> ? (pH 7.2, 37°C, 3% of the substrate is cleaved after 24 h incubation) [Neisseria meningitidis]; mutant hhS230P + H2O -> ? (pH 7.2, 37°C, 7% of the substrate is cleaved after 24 h incubation) [Neisseria gonorrhoeae, Neisseria meningitidis]
Names used: IgA1 protease [Haemophilus influenzae, Neisseria gonorrhoeae, Neisseria meningitidis, Streptococcus pneumoniae, Streptococcus sanguinis, Streptococcus mitis, Streptococcus oralis]

Vidarsson, G.; Overbeeke, N.; Stemerding, A.M.; van den Dobbelsteen, G.; van Ulsen, P.; van der Ley, P.; Kilian, M.; van de Winkel, J.G. Working mechanism of immunoglobulin A1 (IgA1) protease: cleavage of IgA1 antibody to Neisseria meningitidis PorA requires de novo synthesis of IgA1 Protease (2005), Infect. Immun., 73, 6721-6726.
Organisms: Neisseria meningitidis
Protein: iga (Q9K0B4)
Natural substrates and products: IgA1 + H2O -> ?
Substrates and products: IgA1 + H2O -> ? (37°C); no cleavage of IgA2
Names used: IgA1 protease; immunoglobulin A1 protease

Mistry, D.; Stockley, R.A. IgA1 protease (2006), Int. J. Biochem. Cell Biol., 38, 1244-1248.
Organisms: Haemophilus influenzae, Neisseria gonorrhoeae, Neisseria meningitidis, Streptococcus pneumoniae
Natural substrates and products: IgA1 + H2O -> ? [Haemophilus influenzae, Neisseria gonorrhoeae, Neisseria meningitidis, Streptococcus pneumoniae]
Substrates and products: in vitro studies show that the enzyme also cleaves human chorionic gonadotrophin hormone, granulocyte-macrophage colony stimulating factor, the CD8 surface antigen of cytotoxic T lymphocytes and LAMP 1 a membrane glycoprotein of lysosomes [Haemophilus influenzae]; in vitro studies showed that the enzyme also cleaves human chorionic gonadotrophin hormone, granulocyte-macrophage colony stimulating factor, the CD8 surface antigen of cytotoxic T lymphocytes and LAMP 1 a membrane glycoprotein of lysosomes [Neisseria gonorrhoeae, Neisseria meningitidis, Streptococcus pneumoniae]
Localisation: cell membrane [Haemophilus influenzae, Neisseria gonorrhoeae, Neisseria meningitidis, Streptococcus pneumoniae]
Application: agriculture (the beta domain of the IgA1 protease is able to transport alternative proteins to the protease domain of IgA1 protease as N terminal passenger proteins. This technology has been applied to immobilised heavy metals in soil) [Haemophilus influenzae, Neisseria gonorrhoeae, Neisseria meningitidis, Streptococcus pneumoniae]; drug development (a fusion protein of the beta domain and a single-chain antibody to transmissible gastroenteritis coronavirus has been expressed on the surface of Escherichia coli. The single-chain antibody is then able to target and block the virus from infecting epithelial cells) [Haemophilus influenzae, Neisseria gonorrhoeae, Neisseria meningitidis, Streptococcus pneumoniae]; medicine (inactivation of the enzyme has the potential to reduce bacterial colonisation at mucosal surrfaces) [Haemophilus influenzae, Neisseria gonorrhoeae, Neisseria meningitidis, Streptococcus pneumoniae]
Names used: IgA1 protease [Haemophilus influenzae, Neisseria gonorrhoeae, Neisseria meningitidis, Streptococcus pneumoniae]

Bender, M.H.; Weiser, J.N. The atypical amino-terminal LPNTG-containing domain of the pneumococcal human IgA1-specific protease is required for proper enzyme localization and function (2006), Mol. Microbiol., 61, 526-543.
Organisms: Streptococcus pneumoniae
Natural substrates and products: IgA1 + H2O -> ?
Substrates and products: IgA1 + H2O -> ? (37°C)
Localisation: cell surface
Names used: Iga; IgA protease; IgA1-specific protease

Romanello, V.; Marcacci, M.; Dal Molin, F.; Moschioni, M.; Censini, S.; Covacci, A.; Baritussio, A.G.; Montecucco, C.; Tonello, F. Cloning, expression, purification, and characterization of Streptococcus pneumoniae IgA1 protease (2006), Protein Expr. Purif., 45, 142-149.
Organisms: Streptococcus pneumoniae
Natural substrates and products: IgA1 + H2O -> ?
Localisation: cell surface
Variants: E1605A (inactive)
Cloning: expression in Escherichia coli
Application: medicine (the inactive mutant E1605A can be considered as a candidate vaccine component)
Names used: IgA1 protease

Fernaays, M.M.; Lesse, A.J.; Cai, X.; Murphy, T.F. Characterization of igaB, a second immunoglobulin A1 protease gene in nontypeable Haemophilus influenzae (2006), Infect. Immun., 74, 5860-5870.
Organisms: Haemophilus influenzae
Protein: strain 11P6H, a strain isolated from the sputum of a patient with chronic obstructive pulmonary disease, experiencing an exacerbation, gene igaB
Natural substrates and products: human immunoglobulin A1 + H2O -> ?; the type 2 IgA1 protease is a potential virulence factor in Haemophilus influenzae, the igaB encoded enzyme is the primary mediator of IgA1 protease activity in strain 11P6H, not the type 1 IgA1 protease encoded by igaA, IgA1 proteases are classified as type 1 or type 2 based on the specific site of enzymatic cleavage in the hinge region of the IgA1 molecule
Source tissue: distribution of igaB among clinical isolates of nontypeable Haemophilus influenzae, overview
Variants: construction of igaB mutants and igaA/igaB double mutants of strain 11P6H
pH optimum: 7.4 (assay at)
Temperature optimum: 37 °C (assay at)
Cloning: gene igaB, DNA and amino acid sequence determination and analysis, genetic organization of the igaB locus, overview
Names used: IgA1 protease; immunoglobulin A1 protease; type 2 IgA1 protease

Vitovski, S.; Sayers, J.R. Relaxed cleavage specificity of an immunoglobulin A1 protease from Neisseria meningitidis (2007), Infect. Immun., 75, 2875-2885.
Organisms: Neisseria meningitidis
Protein: iga (Q51169) (iga; gene iga)
Reaction and mechanism: Cleavage of immunoglobulin A molecules at certain Pro-/- bonds in the hinge region. No small molecule substrates are known (the catalytic serine residue is Ser267)
Natural substrates and products: human immunoglobulin A1 + H2O -> ? (bacterial isolates show wide variability in IgA1 protease activity, and those isolated from patients with clinical infection possess the highest levels of activity, overview)
Substrates and products: human immunoglobulin A1 + H2O -> ? (site-specific proteolytic cleavage); the NMB IgA1 protease shows a broad substrate specificity for human proteins
Localisation: extracellular (active mature enzyme, the cleaved and maturated protein is secreted); intracellular (inactive pro-enzyme, the cleaved and maturated protein is secreted)
Source tissue: bacterial isolates show wide variability in IgA1 protease activity, and those isolated from patients with clinical infection possess the highest levels of activity, overview
Post-translational modification: proteolytic modification (self-cleavage is required for secretion of the mature extracellular enzyme form, cleavage targets contain a proline-rich consensus recognition sequence, Pro-Pro-Ser-Pro, residing in the variable linker region that connects the protease and translocator domains, the precise amino acid sequence of the intervening region, between mature IgA1 protease and the beta-core translocator domain, influences the efficiency of autoproteolytic processing)
Variants: construction of deletion or point mutants lacking the previously defined consensus cleavage site, the mutants are still able for self-cleavage and subsequent extracellular release of mature IgA1 protease; P1004A/S1005T/P1006A (site-directed mutagenesis, mutation of the cleavage recognition sequence residues); P1006X (site-directed mutagenesis, mutation of a cleavage recognition sequence residue, the mutant is still able for self-cleavage and subsequent extracellular release of mature IgA1 protease); S1005E (site-directed mutagenesis, mutation of a cleavage recognition sequence residue, the mutant is still able for self-cleavage and subsequent extracellular release of mature IgA1 protease); S267V (site-directed mutagenesis, mutation of the active site catalytic residue, inactive mutant, no self-cleavage and thus no secretion of the enzyme)
Subunits: secondary-structure analysis
Temperature optimum: 37 °C (assay at)
Cloning: gene iga, DNA and amino acid sequence determination and analysis of NMB IgA1 protease, sequence comparisons, expression of wild-type an dmutant enzymes in Escherichia coli strain XL 1-Blue
Names used: IgA1 protease; immunoglobulin A1 protease; NMB IgA1 protease; serine-type IgA1 protease; serine-type immunoglobulin A1 protease

Lamm, M.E.; Emancipator, S.N.; Robinson, J.K.; Yamashita, M.; Fujioka, H.; Qiu, J.; Plaut, A.G. Microbial IgA protease removes IgA immune complexes from mouse glomeruli in vivo: potential therapy for IgA nephropathy (2008), Am. J. Pathol., 172, 31-36.
Organisms: Haemophilus influenzae
Localisation: extracellular
Subunits: x * 109000, calculated
Molecular weight: 109000 Da (x * 109000, calculated)
pI: 7 (calculated)
Cloning: expression with His-tag
Application: pharmacology (systemically administered IgA protease is able to reduce the quantity of glomerular IgA immune complexes, both the antigen and antibody components, in a passive mouse model of IgA nephropathy)

Hotomi, M.; Kono, M.; Togawa, A.; Arai, J.; Takei, S.; Ikeda, Y.; Ogami, M.; Murphy, T.F.; Yamanaka, N. Haemophilus influenzae and Haemophilus haemolyticus in tonsillar cultures of adults with acute pharyngotonsillitis (2010), Auris Nasus Larynx, 37, 594-600.
Organisms: Haemophilus influenzae, no activity in Haemophilus haemolyticus
Natural substrates and products: Immunoglobulin A + H2O -> immunoglobulin Fabalpha + immunoglobulin Fc [Haemophilus influenzae]
Names used: IgA protease [Haemophilus influenzae]

Abuknesha, R.A.; Jeganathan, F.; Wildeboer, D.; Price, R.G. Optimisation of the detection of bacterial proteases using adsorbed immunoglobulins as universal substrates (2010), Talanta, 81, 1237-1244.
Organisms: Bacillus licheniformis, Streptomyces griseus
Protein: type XXIV [Bacillus licheniformis]; type XIV [Streptomyces griseus]
Natural substrates and products: Immunoglobulin A + H2O -> immunoglobulin Fabalpha + immunoglobulin Fc [Bacillus licheniformis, Streptomyces griseus]
Names used: IgA protease [Bacillus licheniformis, Streptomyces griseus]

Pyo, H.M.; Kim, I.J.; Kim, S.H.; Kim, H.S.; Cho, S.D.; Cho, I.S.; Hyun, B.H. Escherichia coli expressing single-chain Fv on the cell surface as a potential prophylactic of porcine epidemic diarrhea virus (2009), Vaccine, 27, 2030-2036.
Organisms: Neisseria gonorrhoeae
Cloning: expressed in Escherichia coli Rosetta2(DE3)pLysS cells
Names used: IgA protease; IgAP

Zhang, A.; Mu, X.; Chen, B.; Liu, C.; Han, L.; Chen, H.; Jin, M. Identification and characterization of IgA1 protease from Streptococcus suis (2010), Vet. Microbiol., 140, 171-175.
Organisms: Streptococcus suis, Streptococcus suis 05ZYS
Substrates and products: Immunoglobulin A1 + H2O -> ? [Streptococcus suis, Streptococcus suis 05ZYS]
Cloning: expressed in Escherichia coli [Streptococcus suis]
Names used: IgA1 protease [Streptococcus suis]